EC 2.3.1.318: 3-oxoadipate:acetyl-CoA acetyltransferase

Other names: 3-oxoadipate cleavage enzyme
Class: Transferases (EC 2.-.-.-) > Acyltransferases (EC 2.3.-.-) > Transferring groups other than amino-acyl groups (EC 2.3.1.-)
Reaction catalysed:
- 3-oxoadipate + acetyl-CoA = acetoacetate + succinyl-CoA
Rhea reactions: 3-oxoadipate + acetyl-CoA = acetoacetate + succinyl-CoA (RHEA:79651)
Comments:
- The enzyme, characterized from the bacteria Pseudomonas aeruginosa and Cupriavidus necator H16, belongs to a class of enzymes known as beta-keto acid cleavage enzymes (BKACE).
- cf. EC 2.3.1.247, EC 2.3.1.317, and EC 2.3.1.319.
Cofactors recorded on its proteins: Zn(2+) (1)

Swiss-Prot proteins (1 in 1 organisms):
- Cupriavidus necator (strain ATCC 17699 / DSM 428 / KCTC 22496 / NCIMB 10442 / H16 / Stanier 337) (Ralstonia eutropha): H16_A1969 (Q0KAA1)
